Category: OB-RGRP/VPS55
Organism: Homo sapiens
Source: UniProt family, family

Members (2):
1. LEPROT, LEPROTL1